Smad4 (SMAD family member 4)
Mus musculus, TRRUST v2

Content: regulatory links found by sentence-based text mining and checked by hand

Activated targets (24):
- Fshb (follicle stimulating hormone beta): PMID 24739304
- Il9 (interleukin 9): PMID 24108699
- Tpsab1 (tryptase alpha/beta 1): PMID 16730810
- Dapk1 (death associated protein kinase 1): PMID 11740493
- Gsc (goosecoid homeobox): PMID 9702197
- Sstr2 (somatostatin receptor 2): PMID 11278805
- Bmpr1b (bone morphogenetic protein receptor, type 1B): PMID 10814522
- Il10 (interleukin 10): PMID 14557415
- Muc5ac (mucin 5, subtypes A and C, tracheobronchial/gastric): PMID 14570593
- Cdkn1a (cyclin dependent kinase inhibitor 1A): PMID 12429655
- Afp (alpha fetoprotein): PMID 20348100
- Dsg4 (desmoglein 4): PMID 18692037
- Vegfa (vascular endothelial growth factor A): PMID 17053163
- Tgfbr2 (transforming growth factor, beta receptor II): PMID 21881210
- Id3 (inhibitor of DNA binding 3): PMID 18477564
- Gast (gastrin): PMID 15292219, 16139800
- Skil (SKI-like proto-oncogene): PMID 16314499
- Hhex (hematopoietically expressed homeobox): PMID 12270938
- Tnfsf13b (tumor necrosis factor (ligand) superfamily, member 13b): PMID 18334541
- Ifi204 (interferon activated gene 204): PMID 15557274
- Nkx2-5 (NK2 homeobox 5): PMID 14662776, 21152044
- Col2a1 (collagen, type II, alpha 1): PMID 12925604
- H19 (H19, imprinted maternally expressed transcript): PMID 20427289
- Cdkn2b (cyclin dependent kinase inhibitor 2B): PMID 12429655

Repressed targets (6):
- Tgfb1 (transforming growth factor, beta 1): PMID 15312519
- Scnn1a (sodium channel, nonvoltage-gated 1 alpha): PMID 18045816
- Cxadr (coxsackie virus and adenovirus receptor): PMID 19597490
- Cdh1 (cadherin 1): PMID 19597490
- Ocln (occludin): PMID 19597490
- Cldn3 (claudin 3): PMID 19597490

Targets, direction not stated (10):
- Gadd45b (growth arrest and DNA-damage-inducible 45 beta): PMID 12933797
- Hgf (hepatocyte growth factor): PMID 20852387
- Id2 (inhibitor of DNA binding 2): PMID 22421219
- Jun (Jun proto-oncogene, AP-1 transcription factor subunit): PMID 10022869, 16139800
- Mmp7 (matrix metallopeptidase 7): PMID 23583181
- Nkx2-1 (NK2 homeobox 1): PMID 15264213
- Pparg (peroxisome proliferator activated receptor gamma): PMID 21836474
- Smad7 (SMAD family member 7): PMID 10559222
- Snai1 (snail family zinc finger 1): PMID 18618014
- Tlx2 (T cell leukemia, homeobox 2): PMID 9748228
